Curated chemical-gene interactions, Comparative Toxicogenomics Database
Organism: Homo sapiens

The compound results in decreased activity of protein:
- HSF1 (PMID 34170685)

Interactions in context:
- [Butyrates results in increased acylation of Hyaluronic Acid metabolite] inhibits the reaction [[Hyaluronic Acid metabolite binds to the compound] which results in increased secretion of CXCL8 protein] (PMID 25053413)
- [Hyaluronic Acid metabolite binds to the compound] which results in increased secretion of CXCL8 protein (PMID 25053413)
- [Butyrates results in increased acylation of Hyaluronic Acid metabolite] inhibits the reaction [[Hyaluronic Acid metabolite binds to the compound] which results in increased secretion of IL1B protein] (PMID 25053413)
- [Hyaluronic Acid metabolite binds to the compound] which results in increased secretion of IL1B protein (PMID 25053413)
- [Lipopolysaccharides results in decreased activity of TLR4 protein] inhibits the reaction [[Hyaluronic Acid metabolite binds to the compound] which results in increased secretion of IL1B protein] (PMID 25053413)
- [Butyrates results in increased acylation of Hyaluronic Acid metabolite] inhibits the reaction [[Hyaluronic Acid metabolite binds to the compound] which results in increased secretion of IL6 protein] (PMID 25053413)
- [Hyaluronic Acid metabolite binds to the compound] which results in increased secretion of IL6 protein (PMID 25053413)
- the compound inhibits the reaction [SLC16A1 protein results in increased uptake of Butyrates] (PMID 19023563)
- [Butyrates results in increased acylation of Hyaluronic Acid metabolite] inhibits the reaction [[Hyaluronic Acid metabolite binds to the compound] which results in increased secretion of TNF protein] (PMID 25053413)
- [Hyaluronic Acid metabolite binds to the compound] which results in increased secretion of TNF protein (PMID 25053413)

Effects on cell and tissue processes:
- [Propofol affects acetate metabolic process] which results in increased abundance of the compound, in Ovary, Cell Line, Tumor (PMID 36207479)
- [Sevoflurane affects acetate metabolic process] which results in increased abundance of the compound, in Ovary, Cell Line, Tumor (PMID 36207479)

Compound: Acetates (MeSH D000085)
